PDGFRB (platelet derived growth factor receptor beta)
Homo sapiens, PhosphoSitePlus kinase-substrate dataset

Notation: residue and position, then seven residues on each side, with modifiable residues in lower case

Substrates (12):
- ABL2 (ABL proto-oncogene 2, non-receptor tyrosine kinase): Y272 KCNKPTVyGVsPIHD (in vitro); Y139 EKLRVLGyNQNGEWS in SH3_1 (in vitro); Y439 RLMtGDtytAHAGAk in PK_Tyr_Ser-Thr (in vitro); Y116 PNLFVALyDFVAsGD in SH3_1 (in vitro); Y303 GGQyGEVyVGVWKKy in PK_Tyr_Ser-Thr (in vitro); Y310 yVGVWKKysLtVAVK in PK_Tyr_Ser-Thr (in vitro); Y161 QGWVPsNyItPVNSL (in vitro); Y299 HKLGGGQyGEVyVGV in PK_Tyr_Ser-Thr (in vitro)
- ETV6 (ETS variant transcription factor 6): Y17 IkQERIsytPPEsPV (in vivo and in vitro); Y27 PEsPVPsyAsstPLH (in vivo and in vitro)
- FYN (FYN proto-oncogene, Src family tyrosine kinase): Y28 sLNQssGyRyGTDPT (in vitro)
- MUC1 (mucin 1, cell surface associated): Y1218 tyHtHGRyVPPsstD (in vitro); Y1203 IFPARDtyHPMsEyP (in vitro)
- PDGFRA (platelet derived growth factor receptor alpha): Y754 ERKEVsKysDIQRsL in PK_Tyr_Ser-Thr (in vitro)
- PDGFRB (platelet derived growth factor receptor beta): Y1021 PNEGDNDyIIPLPDP (in vivo and in vitro); Y1009 LDTSSVLyTAVQPNE (in vivo and in vitro); Y579 VSSDGHEyIyVDPMQ (in vitro); Y562 LWQKKPRyEIRWKVI (in vitro); Y740 TGESDGGyMDMSKDE in PK_Tyr_Ser-Thr (in vitro); Y763 DMKGDVKyADIESSN in PK_Tyr_Ser-Thr (in vivo); Y581 SDGHEyIyVDPMQLP (in vitro); Y857 DIMRDSNyISKGSTF in PK_Tyr_Ser-Thr (in vivo and in vitro); Y775 SSNyMAPyDNyVPSA in PK_Tyr_Ser-Thr (in vivo); Y771 ADIESSNyMAPyDNy in PK_Tyr_Ser-Thr (in vivo and in vitro); Y751 SKDESVDyVPMLDMK in PK_Tyr_Ser-Thr (in vivo and in vitro); Y778 yMAPyDNyVPSAPER in PK_Tyr_Ser-Thr (in vivo)
- PLCG1 (phospholipase C gamma 1): Y783 EGRNPGFyVEANPMP (in vivo)
- PTK2 (protein tyrosine kinase 2): Y5 ___MAAAyLDPNLNH (in vivo and in vitro); Y194 ALEKKSNyEVLEkDV in FERM_M (in vivo and in vitro)
- PTPN11 (protein tyrosine phosphatase non-receptor type 11): Y542 sKRkGHEytNIKysL (in vitro, mouse kinase)
- SRC (SRC proto-oncogene, non-receptor tyrosine kinase): Y419 RLIEDNEytARQGAk in PK_Tyr_Ser-Thr (in vivo)
- THOC5 (THO complex subunit 5): Y225 EIEVKKEyLSSLQPR in FmiP_Thoc5 (in vivo)
- TNK2 (tyrosine kinase non receptor 2): Y635 PLPPPPAyDDVAQDE (in vivo and in vitro)
